Organism: Escherichia coli K-12
Assembly: Heterodimer

Components:
magnesium(2+) (CHEBI:18420)
pabA (Aminodeoxychorismate synthase component 2, UniProt P00903), 1 copy
pabB (Aminodeoxychorismate synthase component 1, UniProt P05041), 1 copy

EC: 2.6.1.85
Rhea reactions: RHEA:11672
Evidence: biological system reconstruction evidence based on inference from background scientific knowledge used in manual assertion (ECO:0005547)

Complex: Aminodeoxychorismate synthase complex
Complex Portal accession: CPX-5245

Converts chorismate and glutamine to 4-amino-4-deoxychorismate and glutamate as part of a pathway for the biosynthesis of para-aminobenzoic acid, a precursor for the production of folate cofactors required for one-carbon transfer reactions, and tetrahydrofolate. PabA generates ammonia from glutamine, PabB then synthesizes 4-amino-4-deoxychorismate from chorismate and ammonia.

Gene Ontology: 4-amino-4-deoxychorismate synthase activity (GO:0046820); aminodeoxychorismate synthase complex (GO:0009356); tetrahydrofolate biosynthetic process (GO:0046654); folic acid biosynthetic process (GO:0046656)